MUC5AC
Organism: Homo sapiens
Protein name: Mucin-5AC

Ligands in cell-cell communication lists:
TFF1 (Trefoil factor 1): listed by CellTalkDB, LIANA consensus, NicheNet v2; PMID 15289936